KDO(2)-lipid A biosynthesis in Shigella flexneri

Class: Glycolipid biosynthesis

Sub-pathway: KDO(2)-lipid A from CMP-3-deoxy-D-manno-octulosonate and lipid IV(A)
Step 4 of 4: Lipid A biosynthesis acyltransferase 1, gene lpxM1 (SF1865), UniProt P59198, EC 2.3.1.243
  an alpha-Kdo-(2->4)-alpha-Kdo-(2->6)-(acyl)-lipid IVA + a fatty acyl-[ACP] = an alpha-Kdo-(2->4)-alpha-Kdo-(2->6)-lipid A + holo-[ACP] [RHEA:69400]
  Location: Cell inner membrane; Single-pass membrane protein
  Function: Catalyzes the transfer of an acyl chain from an acyl-[acyl-carrier-protein] (ACP) to a Kdo(2)-(acyl)-lipid IV(A) to form a Kdo(2)-lipid A.
  Evidence for the pathway: by sequence model
Step 4 of 4: Lipid A biosynthesis acyltransferase 2, gene lpxM2 (CP0238), UniProt O06659, EC 2.3.1.243
  an alpha-Kdo-(2->4)-alpha-Kdo-(2->6)-(acyl)-lipid IVA + a fatty acyl-[ACP] = an alpha-Kdo-(2->4)-alpha-Kdo-(2->6)-lipid A + holo-[ACP] [RHEA:69400]
  Location: Cell inner membrane; Single-pass membrane protein
  Evidence for the pathway: by sequence model
